VPS53 (SGD:S000003566)
Organism: Saccharomyces cerevisiae S288C
Type: Gene Ontology causal activity model

Annotated activities:
- VPS53 acts in intracellular sphingolipid homeostasis [PMID 26357016]
- VPS53 has no recorded molecular function [GO_REF:0000015]
- VPS53 acts in retrograde transport, endosome to Golgi [PMID 12686613]
- VPS53 acts in Golgi to vacuole transport [PMID 10637310]
Other statements:
- VPS53 (located in Golgi apparatus) [PMID 10637310]
- VPS53 (located in cytoplasm) [PMID 11914276]
- VPS53 (located in cytosol) [PMID 26928762]
- VPS53 (part of GARP complex) [PMID 10637310]